VAV1
Type: protein
Organism: Homo sapiens
Identifier: P15498
Protein name: Proto-oncogene vav

Curated causal relations that act on it:
CD19 (B-lymphocyte antigen CD19) up-regulates the activity of VAV1 by binding.
  Evidence (PMID 25673924; Mus musculus): CD19 has an extracellular region containing two C2-type Ig-like domains and a cytoplasmic region of ~240 amino acids with 9 conserved tyrosine residues24. Lyn, a Src-family protein tyrosine kinase member, is the dominant kinase that phosphorylates CD19 upon stimulation. Once tyrosyl-phosphorylated, CD19 serves as a membrane-bound adaptor protein for Src homology 2-containing signaling molecules such as Lyn, Vav, and phosphatidylinositol 3-kinase, which further mediate downstream activation cascades.

DNM2 (Dynamin-2) stabilizes VAV1 by binding.
  Evidence (PMID 23537630; Homo sapiens, pancreatic cancer cell): Disruption of the Dyn2-Vav1 interaction targets Vav1 to the lysosome for degradation via an interaction with the cytoplasmic chaperone Hsc70, resulting in a dramatic reduction of Vav1 protein stability.

LAT (Linker for activation of T-cells family member 1) up-regulates the activity of VAV1 by binding; regulator modified by phosphorylation:Tyr255;Tyr220.
  Evidence (PMID 11368773; Homo sapiens): By substituting these tyrosine residues in LAT with phenylalanine and by utilizing phosphorylated peptides derived from these sites, we mapped the tyrosine residues in LAT required for the direct interaction and activation of Vav, p85/p110alpha and phospholipase Cgamma1 (PLCgamma1). Our results indicate that Tyr(226) and Tyr(191) are required for Vav binding, whereas Tyr(171) and Tyr(132) are necessary for association and activation of phosphoinositide 3-kinase activity and PLCgamma1 respectively.

ABL1 (Tyrosine-protein kinase ABL1) up-regulates VAV1 by phosphorylation.
  Evidence (PMID 11790798; Homo sapiens, leukemia cell): Thus, the c-terminal tail of vav serves as a direct substrate of bcr-abl in vitro.

BCR-ABL (fusion protein) up-regulates VAV1 by phosphorylation.
  Evidence (PMID 11790798; Homo sapiens, leukemia cell): Thus, the c-terminal tail of vav serves as a direct substrate of bcr-abl in vitro.

FYN (Tyrosine-protein kinase Fyn) up-regulates VAV1 by phosphorylation.
  Evidence (PMID 11005864; Homo sapiens): Study of t cells from a fyn-deficient tcr transgenic mouse also showed that fyn was required for tyrosine phosphorylation and activation of vav induced by both antagonist and agonist peptides.

SRC (Proto-oncogene tyrosine-protein kinase Src) up-regulates the activity of VAV1 by phosphorylation.
  Evidence (PMID 28930674; Homo sapiens): These interactions are required for SRC-induced activation of VAV and the subsequent engagement of a JIP1-tethered JNK signaling module. These interactions are required for SRC-induced tyrosine phosphorylation and activation of VAV and the subsequent engagement of a JIP1-tethered JNK signaling module ( xref ).

SYK (Tyrosine-protein kinase SYK) up-regulates VAV1 by phosphorylation.
  Evidence (PMID 11331248; Homo sapiens): Vav interacts with the tyrosine kinase syk. inhibition of syk kinase activity prevents tyrosine phosphorylation of vav and its interaction with pi 3-k.

ZAP70 (Tyrosine-protein kinase ZAP-70) up-regulates the activity of VAV1 by phosphorylation.
  Evidence (PMID 23620790; Homo sapiens): These results suggest that CBAP may serve as an adaptor or scaffold in the integrin β1/CBAP/ZAP70-containing complex that, upon chemokine treatment, would allow Vav1 or ZAP70 (or both) to adopt an optimal conformation(s) for ZAP70 to phosphorylate Vav1. Together, these results suggested that CBAP is an important component in ZAP70 dependent activation of the Vav1 and Rac1 signaling axis.

SOCS1 (Suppressor of cytokine signaling 1) destabilizes VAV1 by binding.
  Evidence (PMID 10747851; Chlorocebus aethiops, COS-7 cell): SOCS1 stimulates the polyubiquitination of VAV proteins in vivo, which was stabilized by proteasomal inhibitors. These results suggest that SOCS1 programs VAV degradation by acting as a substrate-specific recognition component of a VCB-like ubiquitin ligase complex.

PTPN6 (Tyrosine-protein phosphatase non-receptor type 6) down-regulates the activity of VAV1 by dephosphorylation.
  Evidence (PMID 30567306; Homo sapiens): SHP-1 dephosphorylates and inactivates the guanine exchange factor Vav1.

VCB-Cul2 (complex: VHL, RBX1, CUL2, ELOC, ELOB) destabilizes VAV1 by polyubiquitination.
  Evidence (PMID 10747851; Chlorocebus aethiops): Recent evidence indicates that SOCS1 interacts with elongins B and C, which are components of a ubiquitin ligase complex, VCB (VHL/elonginC/B), based on the VHL (von Hippel Lindau) tumor suppressor protein.

LCK (Tyrosine-protein kinase Lck) acts, with unknown effect, on VAV1 by phosphorylation at Tyr174 (EAEGDEIyEDLMRSE), Tyr160 (VEEDEDLyDCVENEE), Tyr142 (SVGDEDIySGLSDQI).
  Evidence (PMID 10669745; in vitro): Lck recognizes preferentially the tyrosine residue of Vav located at position 174 and, with significantly less affinity, those present at positions 142 and 160. It is now clear that this posttranslational modification will be involved in the activation of Vav, in the regulation of the strength of the signals emanating from this molecule, and also in the negative regulation of its function.